Relations of Homo sapiens PPP1R7 in Comparative Toxicogenomics Database, through Pathway Commons
Gene-to-gene relations here were derived automatically, often by joining two papers through a shared chemical. They need not mean that one gene acts on the other.

PPP1R7 has its expression controlled by FGF2 [PMID 37664457].
PPP1R7 has its state changed by AQP7 [PMID 11972053, 32406909]; AQP9 [PMID 11972053, 19341753, 32406909]; AS3MT [PMID 28537708, 32406909]; CTSL [PMID 23968587, 32406909]; GSTO1 [PMID 16930657, 32406909]; PNP [PMID 12928150, 19248796, 32406909]; SLCO1B1 [PMID 16479312, 32406909].
PPP1R7 is affected by 2,4,6-tribromophenol [PMID 31675489]; 3,3',5,5'-tetrabromobisphenol A [PMID 31675489]; FR900359 [PMID 37730182]; Lactic Acid [PMID 30851411]; aristolochic acid A [PMID 33212167]; arsenite(3-) [PMID 32406909]; bisphenol A [PMID 37567409]; caffeine [PMID 35688186]; carbamazepine [PMID 24752500]; cobalt dichloride [PMID 19376846]; copper(II) sulfate [PMID 19549813]; diclofenac [PMID 24752500]; diethylstilbestrol [PMID 36621641]; doxorubicin [PMID 29803840]; hydrogen peroxide [PMID 21179406]; ivermectin [PMID 32959892]; paracetamol [PMID 22230336, 29067470]; sunitinib [PMID 31533062]; temozolomide [PMID 31758290]; tert-butyl hydroperoxide [PMID 15336504]; testosterone enanthate [PMID 17440010]; valproic acid [PMID 17963808, 23179753, 25979313, 29154799].
PPP1R7 is in a complex with G3BP1.